Regulated entity: S100A8
Type: protein
Organism: Homo sapiens
Identifier: P05109
Protein name: Protein S100-A8

Curated causal relations that act on it:
1. calcium(2+) (small molecule) up-regulates the activity of S100A8 by chemical activation.
  Evidence (PMID 16690079; Homo sapiens, phagocyte): S100 proteins comprise the largest family of calcium-binding proteins. Members of this family usually form homo- or heterodimers, which may associate to higher-order oligomers in a calcium-dependent manner. The heterodimers of S100A8 and S100A9 represent the major calcium-binding proteins in phagocytes. Both proteins regulate migration of these cells via modulation of tubulin polymerization.
2. hsa-mir-24-3p (microRNA) represses the expression of S100A8 by post transcriptional regulation.
  Evidence (PMID 22139384; Homo sapiens, laryngeal squamous cell carcinoma cell): S100A8 protein level was significantly downregulated when Hep2 cells were co-transfected with miR-24.